Relations of Homo sapiens OVOL2 in Comparative Toxicogenomics Database, through Pathway Commons
Gene-to-gene relations here were derived automatically, often by joining two papers through a shared chemical. They need not mean that one gene acts on the other.

OVOL2 has its expression controlled by NOG [PMID 27188386]; PPARA [PMID 19710929].
OVOL2 has its state changed by ABCC1 [PMID 12018890, 23052202, 26598702]; AQP9 [PMID 15336539, 16968895, 19100828, 23563754, 25953102, 26598702]; CSF3 [PMID 22940758, 26598702]; SLC2A1 [PMID 17064664, 26598702].
OVOL2 is affected by 17beta-estradiol [PMID 31614463]; 2-palmitoylglycerol [PMID 37199045]; Arsenic Trioxide [PMID 26598702]; CGP 52608 [PMID 28238834]; amphotericin B [PMID 28534445]; benzo[a]pyrene [PMID 27901495]; butanal [PMID 26079696]; carbamazepine [PMID 25979313]; dorsomorphin [PMID 27188386]; hydrogen peroxide [PMID 20044591]; mercury dibromide [PMID 26272509, 27188386]; methylmercury chloride [PMID 28001369]; nickel atom [PMID 25583101]; panobinostat [PMID 27188386]; pentanal [PMID 26079696]; phenylmercury acetate [PMID 26272509, 27188386]; pirinixic acid [PMID 19710929]; silicon dioxide [PMID 25895662]; trichostatin A [PMID 24935251]; urethane [PMID 28818685]; valproic acid [PMID 24383497, 24935251, 25979313, 29154799].
OVOL2 is in a complex with RORA.